Reaction: H2O + Tazobactam <-> Substituted beta-amino acid (SABIO-RK)
MetaNetX Reaction: MNXR129553

Aeromonas hydrophila: beta-lactamase (EC 3.5.2.6).
  Tazobactam + H2O => Substituted beta-amino acid; rate law Michaelis-Menten; recombinant; pH 6.5, 30 °C; kcat/Km(Tazobactam) 1500 M^-1 s^-1, kcat 0.65 s^-1, Km(Tazobactam) 0.00044 ± 1e-05 M
Bacillus cereus: beta-lactamase (EC 3.5.2.6).
  H2O + Tazobactam => Substituted beta-amino acid; rate law Michaelis-Menten; recombinant; pH 6.5, 30 °C; kcat 6.5 s^-1, Km(Tazobactam) 0.00042 ± 1e-05 M, kcat/Km(Tazobactam) 1.55e+04 M^-1 s^-1
Pseudomonas putida: beta-lactamase (EC 3.5.2.6), blaVIM-6 (Q8GCU7). Source: Characterisation of the metallo-beta-lactamase VIM-6 and its genetic support (PMID 18757180).
  Tazobactam + H2O => Substituted beta-amino acid; rate law Michaelis-Menten; recombinant; 30 °C; kcat/Km(Tazobactam) 4900 M^-1 s^-1, kcat 8.2 s^-1, Km(Tazobactam) 0.0018 M
Stenotrophomonas maltophilia: beta-lactamase (EC 3.5.2.6), P52700. Source: Kinetic analysis of extension of substrate specificity with Xanthomonas maltophilia, Aeromonas hydrophila, and Bacillus cereus metallo-beta-lactamases (PMID 7695305).
  Tazobactam + H2O => Substituted beta-amino acid; rate law Michaelis-Menten; pH 6.5, 30 °C; Km(Tazobactam) 0.00019 ± 5e-06 M, kcat/Km(Tazobactam) 1.4e+06 M^-1 s^-1, kcat 270 s^-1